polyvinyl alcohol dehydrogenase (cytochrome)
Rhea reaction RHEA:20157

Enzyme classification: EC 1.1.2.6, polyvinyl alcohol dehydrogenase (cytochrome)
Equation: a polyvinyl alcohol + 2n Fe(III)-[cytochrome c] = an oxidized polyvinyl alcohol + 2n Fe(II)-[cytochrome c] + 2n H(+)
Left side:
- a polyvinyl alcohol: POLYMER:12871; formula H2(C2H4O)n, charge (0)(0)n; polymer of CHEBI:17246
- 2n x Fe(III)-[cytochrome c]: GENERIC:14399; reactive part Fe(3+) (CHEBI:29034)
Right side:
- an oxidized polyvinyl alcohol: POLYMER:12870; formula H2(C2H2O)n, charge (0)(0)n; polymer of CHEBI:16571
- 2n x Fe(II)-[cytochrome c]: GENERIC:10350; reactive part Fe(2+) (CHEBI:29033)
- 2n x H(+) [hydron]: CHEBI:15378; formula H, charge 1; SMILES [H+]
Status: approved, chemically balanced.
Gene Ontology function: GO:0047059 polyvinyl alcohol dehydrogenase (cytochrome) activity
Cross-references: MetaCyc RXN-11316; KEGG R03136

Enzymes curated in Swiss-Prot (2 proteins, 2 organisms):
- Pseudomonas sp: pvaA, Polyvinylalcohol dehydrogenase (P77931; experimental; PMID:8782398)
- Sphingopyxis sp. (strain 113P3): pvadh, Polyvinylalcohol dehydrogenase (Q588Z1; experimental; PMID:16804170)

Literature: PMID:19590867, PMID:16347841, PMID:16804170, PMID:18214469, PMID:8782398, PMID:3513704
